A biochemical reaction

## Equation
Azomycin + H2O <=> Imidazol-2-one + Nitrite

## Compounds
  H2O (C00001, H2O)
  Nitrite (C00088, HNO2)
  Azomycin (C14531, C3H3N3O2)
  Imidazol-2-one (C20382, C3H4N2O)

## Substrate-product pairs
  Azomycin / Imidazol-2-one (RC03054)

Name of this reaction: 2-nitroimidazole nitrohydrolase
KEGG reaction R10133

## Enzymes
  2-nitroimidazole nitrohydrolase (EC 3.5.99.9)

## Cross-references
  RHEA: 34274
